Organism: Homo sapiens
Source: PhosphoSitePlus regulatory sites

Modified sites with a known effect (3):
- K185 ubiquitylation: GPKLEDGkVTISFMK | domain PPP5 | function: protein degradation; ubiquitination | PMID 29141220
- K199 ubiquitylation: KELMQWYkDQKKLHR | domain PPP5 | function: protein degradation; ubiquitination | PMID 29141220
- T362 phosphorylation: LFSEDGVtLDDIRKI | domain Metallophos | function: enzymatic activity, induced | process: cell growth, induced; apoptosis, inhibited | PMID 29141220

Protein: PPP5C (protein phosphatase 5 catalytic subunit)
Protein type: EC 3.1.3.16; PHOSPHATASE; Protein phosphatase, Ser/Thr (non-receptor)
UniProt: P53041
